Organism: Homo sapiens

Receptors in cell-cell communication lists:
1. NR3C1 (Glucocorticoid receptor): listed by CellChatDB v2; Cort signalling; non-protein signaling; PMID 28116713
2. NR3C2 (Mineralocorticoid receptor): listed by CellChatDB v2; Cort signalling; non-protein signaling; PMID 28116713

Ligand: Cort (made or released through CYP11B1)